MNXR135981: Phosphatidylserine decarboxylase (n-C14:0)

Reaction: CO2 + phosphatidylethanolamine ditetradecanoyl = phosphatidylserine ditetradecanoyl
Not balanced or not checked.
EC numbers: 4.1.1.65 (phosphatidylserine decarboxylase)

The same reaction in each source database:
- ModelSEED rxn09198 (Phosphatidylserine decarboxylase (n-C14:0); PSD140): 2 H+ + phosphatidylserine ditetradecanoyl = CO2 + phosphatidylethanolamine ditetradecanoyl
